EC 4.4.1.21: S-ribosylhomocysteine lyase (BRENDA) (part 3 of 3)
Reaction: S-(5-deoxy-D-ribos-5-yl)-L-homocysteine = L-homocysteine + (4S)-4,5-dihydroxypentan-2,3-dione

Cloning:
- as lsrR knockout by chromosomal gene replacement; Escherichia coli [Walters 2006]
- expressed in Escherichia coli DH5alpha cells; Erwinia amylovora, Streptococcus suis, Streptococcus mutans, Actinobacillus pleuropneumoniae [Gao 2009, Han 2009, Huang 2008, Li 2008]
- expression in Escherichia coli; Bacillus subtilis, Streptococcus suis, Lactiplantibacillus plantarum [Das 2001, Wang 2015, Song 2018]
- expression in Escherichia coli BL21; Bacillus subtilis [Hilgers 2001]
- gene luxS, DNA and amino acid sequence determination and analysis, sequence comparisons; Phocaeicola vulgatus [Peixoto 2014]
- gene luxS, DNA and amino acid sequence determination and analysis, sequence comparisons, the functional luxS orthologue can complement autoinducer AI-2 production in Escherichia coli strain BL21(DE3); Bacteroides fragilis [Peixoto 2014]
- gene luxS, sequence comparisons, expression and transcriptome analysis of wild-type and enzyme knockout mutant strains; Streptococcus suis [Cao 2011]
- gene luxS, soluble expression of GST-tagged enzyme in Escherichia coli strain BL21(DE3); Streptococcus mutans [Li 2012]
- LuxS variants are overexpressed in Escherichia coli in their Fe2+, Zn2+- and Co2+-substituted forms; Bacillus subtilis, Escherichia coli [Zhu 2006, Shen 2006]
- mutant LuxS variants are overexpressed in Escherichia coli in both Zn2+- and Co2+-substituted forms; Escherichia coli, Bacillus subtilis, Vibrio harveyi [Zhu 2006]
- mutant LuxS variants are overexpressed in Escherichia coli in their Fe2+, Zn2+- and Co2+-substituted forms; Vibrio harveyi [Zhu 2006]
- overexpression as glutathione-S-transferase fusion in Escherichia coli; Vibrio harveyi [Schauder 2001]

Purification:
- Q-Sepharose Fast-Flow column chromatography and ultrafiltration; Escherichia coli, Bacillus subtilis, Vibrio harveyi [Zhu 2006]
- recombinant protein; Streptococcus suis [Wang 2015]
- recombinant soluble GST-tagged enzyme from Escherichia coli strain BL21(DE3) by glutathione affinity chromatography, desalting gel filtration, ultrafiltration, anion exchange chromatography, and gel filtration; Streptococcus mutans [Li 2012]

Application:
- analysis (rapid, selective, and sensitive liquid chromatography-tandem mass spectrometry assay for the simultaneous quantification of the metabolites and precursors of the activated methyl cycle. Analytes are extracted from Escherichia coli MG1655 and chemically derivatized as N(O,S)-iso-butyloxycarbonyl iso-butyl esters using iso-butyl chloroformate in an aqueous iso-butanol/pyridine environment. S-Adenosylmethionine, S-adenosylhomocysteine, S-ribosylhomocysteine, homocysteine, methionine, cystathionine, cysteine, and homoserine are quantified by liquid chromatography-positive ion tandem electrospray ionization mass spectrometry. Internal standards are isotopically labeled [13CD3]methionine and S-adenosylcysteine. Linearity of the assay is established up to a concentration of 700 microg/g cell dry weight for each analyte); Escherichia coli [Halliday 2010]
- medicine (autoinducer-2 promotes interspecies signaling, the autoinducer-3 activates enterohemorrhagic Escherichia coli virulence genes, knocking out luxS in the enterohemorrhagic human pathogen Escherichia coli reveals a defect in AI-3 production, but not in AI-2 production); Escherichia coli [Walters 2006]

Names used:
- AI-2 synthase; Streptococcus suis, Edwardsiella tarda, Limosilactobacillus reuteri [Han 2009, Zhang 2008, Wilson 2012, Cao 2011]
- autoinducer-2 synthase; Serratia marcescens, Streptococcus suis [Zhu 2008, Han 2009, Cao 2011]
- BsLuxS; Bacillus subtilis [Hullo 2007, Zhu 2006, Wnuk 2007]
- EcLuxS; Escherichia coli [Zhu 2006, Shen 2006]
- lsrR; Escherichia coli [Walters 2006]
- Lux S; Streptococcus suis [Cao 2011]
- LuxS; Vibrio harveyi, Helicobacter pylori, Aliivibrio fischeri, Bacillus subtilis, Escherichia coli, Limosilactobacillus reuteri, Lacticaseibacillus rhamnosus, Shewanella oneidensis, Vibrio alginolyticus, Shewanella frigidimarina, Alishewanella fetalis, Shewanella algae, Shewanella fidelis, Shewanella japonica, Shewanella marinintestina, Shewanella sairae, Shewanella schlegeliana, Shewanella hafniensis, Bifidobacterium adolescentis, Vibrio anguillarum, Erwinia billingiae, Erwinia tasmaniensis, Streptococcus pyogenes, Serratia plymuthica, Serratia liquefaciens, Serratia fonticola, Serratia ficaria, Serratia proteamaculans, Serratia marcescens, Serratia malilotii, Serratia kiliensis, Serratia odorifera, Serratia putrefaciens, Erwinia amylovora, Streptococcus suis, Campylobacter jejuni, Neisseria meningitidis, Streptococcus mutans, Actinobacillus pleuropneumoniae, Aeromonas hydrophila, Edwardsiella tarda, Staphylococcus aureus, Haemophilus influenzae, Streptococcus intermedius, Bacillus anthracis, Alkalihalobacillus clausii, Bacillus cereus, Deinococcus radiodurans, Deinococcus geothermalis, Psychromonas ingrahamii, Thermus thermophilus, Vibrio cholerae, Clostridium perfringens, Shigella flexneri, Lactobacillus johnsonii, Lactobacillus acidophilus, Bifidobacterium longum, Staphylococcus epidermidis, Enterococcus faecalis [Miller 2001, Schauder 2001, Loh 2004, Lupp 2004, Hullo 2007, Zhu 2006, Walters 2006, Shen 2006, Wnuk 2007, Jelcic 2008, Lebeer 2008, Learman 2009, Tian 2008, Bodor 2008, Rezzonico 2008, Siller 2008, Tavender 2008, Zhu 2008, Gao 2009, Han 2009, He 2008, Gopishetty 2009, Heurlier 2009, Ye 2008, Huang 2008]
- LuxS; further papers [Li 2008, Kozlova 2008, Zhang 2008, Hardie 2008, Pecharki 2008, Wnuk 2009, Bhattacharyya 2009, Li 2012, Wilson 2012, Huang 2012, He 2016]
- LuxS protein; Bacillus subtilis [Zhu 2003]
- S-ribosyl homocysteinase; Bacillus subtilis [Huang 2012]
- S-ribosylhomocysteinase; Vibrio harveyi, Bacillus subtilis, Escherichia coli, Shewanella oneidensis, Campylobacter jejuni, Vibrio alginolyticus, Streptococcus mutans [Schauder 2001, Hullo 2007, Zhu 2006, Walters 2006, Shen 2006, Wnuk 2007, Learman 2009, He 2008, Gopishetty 2009, Ye 2008, Wnuk 2009, Li 2012, Huang 2012]
- S-ribosylhomocysteine lyase; Bacillus subtilis, Escherichia coli, Vibrio harveyi [Hullo 2007, Zhu 2006, Walters 2006, Shen 2006, Wnuk 2007]
- S-ribosylhomocysteinelyase; Bacillus subtilis, Escherichia coli, Bacillus anthracis, Alkalihalobacillus clausii, Bacillus cereus, Deinococcus radiodurans, Deinococcus geothermalis, Psychromonas ingrahamii, Thermus thermophilus, Vibrio cholerae, Clostridium perfringens, Streptococcus pyogenes, Shigella flexneri, Lactobacillus johnsonii, Limosilactobacillus reuteri, Lactobacillus acidophilus, Bifidobacterium longum, Staphylococcus epidermidis, Haemophilus influenzae, Streptococcus mutans, Helicobacter pylori, Campylobacter jejuni, Staphylococcus aureus [Bhattacharyya 2009]
- VhLuxS; Vibrio harveyi [Zhu 2006]

References:
[Das 2001] Das, S.K.; Sedelnikova, S.E.; Baker, P.J.; Ruzheinikov, S.N.; Foster, S.; Hartley, A.; Horsburgh, M.J.; Rice, D.W. Cloning, purification, crystallization and preliminary crystallographic analysis of Bacillus subtilis LuxS (2001), Acta Crystallogr. Sect. D, 57, 1324-1325.
[Miller 2001] Miller, M.B.; Bassler, B.L.B. Quorum sensing in bacteria (2001), Annu. Rev. Microbiol., 55, 165-199.
[Zhu 2003] Zhu, J.; Dizin, E.; Hu, X.; Wavreille, A.S.; Park, J.; Pei, D. S-Ribosylhomocysteinase (LuxS) is a mononuclear iron protein (2003), Biochemistry, 42, 4717-4726.
[Schauder 2001] Schauder, S.; Shokat, K.; Surette, M.G.; Bassler, B.L. The LuxS family of bacterial autoinducers: biosynthesis of a novel quorum-sensing signal molecule (2001), Mol. Microbiol., 41, 463-476.
[Hilgers 2001] Hilgers, M.T.; Ludwig, M.L. Crystal structure of the quorum-sensing protein LuxS reveals a catalytic metal site (2001), Proc. Natl. Acad. Sci. USA, 98, 11169-11174.
[Loh 2004] Loh, J.T.; Forsyth, M.H.; Cover, T.L. Growth phase regulation of flaA expression in Helicobacter pylori is luxS dependent (2004), Infect. Immun., 72, 5506-5510.
[Lupp 2004] Lupp, C.; Ruby, E.G. Vibrio fischeri LuxS and AinS: comparative study of two signal synthases (2004), J. Bacteriol., 186, 3873-3881.
[Hullo 2007] Hullo, M.F.; Auger, S.; Soutourina, O.; Barzu, O.; Yvon, M.; Danchin, A.; Martin-Verstraete, I. Conversion of methionine to cysteine in Bacillus subtilis and its regulation (2007), J. Bacteriol., 189, 187-197.
[Zhu 2006] Zhu, J.; Knottenbelt, S.; Kirk, M.L.; Pei, D. Catalytic mechanism of S-ribosylhomocysteinase: ionization state of active-site residues (2006), Biochemistry, 45, 12195-12203.
[Walters 2006] Walters, M.; Sircili, M.P.; Sperandio, V. AI-3 synthesis is not dependent on luxS in Escherichia coli (2006), J. Bacteriol., 188, 5668-5681.
[Shen 2006] Shen, G.; Rajan, R.; Zhu, J.; Bell, C.E.; Pei, D. Design and synthesis of substrate and intermediate analogue inhibitors of S-ribosylhomocysteinase (2006), J. Med. Chem., 49, 3003-3011.
[Wnuk 2007] Wnuk, S.F.; Lalama, J.; Robert, J.; Garmendia, C.A. Novel S-ribosylhomocysteine analogues as potential inhibitors of LuxS enzyme (2007), Nucleosides Nucleotides Nucleic Acids, 26, 1051-1055.
[Jelcic 2008] Jelcic, I.; Huefner, E.; Schmidt, H.; Hertel, C. Repression of the locus of the enterocyte effacement-encoded regulator of gene transcription of Escherichia coli O157:H7 by Lactobacillus reuteri culture supernatants is LuxS and strain dependent (2008), Appl. Environ. Microbiol., 74, 3310-3314.
[Lebeer 2008] Lebeer, S.; Claes, I.J.; Verhoeven, T.L.; Shen, C.; Lambrichts, I.; Ceuppens, J.L.; Vanderleyden, J.; De Keersmaecker, S.C. Impact of luxS and suppressor mutations on the gastrointestinal transit of Lactobacillus rhamnosus GG (2008), Appl. Environ. Microbiol., 74, 4711-4718.
[Learman 2009] Learman, D.R.; Yi, H.; Brown, S.D.; Martin, S.L.; Geesey, G.G.; Stevens, A.M.; Hochella, M.F. Shewanella oneidensis MR-1 LuxS involvement in biofilm development and sulfur metabolism (2009), Appl. Environ. Microbiol., 75, 1301-1307.
[Tian 2008] Tian, Y.; Wang, Q.; Liu, Q.; Ma, Y.; Cao, X.; Guan, L.; Zhang, Y. Involvement of LuxS in the regulation of motility and flagella biogenesis in Vibrio alginolyticus (2008), Biosci. Biotechnol. Biochem., 72, 1063-1071.
[Bodor 2008] Bodor, A.; Elxnat, B.; Thiel, V.; Schulz, S.; Wagner-Doebler, I. Potential for luxS related signalling in marine bacteria and production of autoinducer-2 in the genus Shewanella (2008), BMC Microbiol., 8, 13.
[Rezzonico 2008] Rezzonico, F.; Duffy, B. Lack of genomic evidence of AI-2 receptors suggests a non-quorum sensing role for luxS in most bacteria (2008), BMC Microbiol., 8, 154.
[Siller 2008] Siller, M.; Janapatla, R.P.; Pirzada, Z.A.; Hassler, C.; Zinkl, D.; Charpentier, E. Functional analysis of the group A streptococcal luxS/AI-2 system in metabolism, adaptation to stress and interaction with host cells (2008), BMC Microbiol., 8, 188.
[Tavender 2008] Tavender, T.J.; Halliday, N.M.; Hardie, K.R.; Winzer, K. LuxS-independent formation of AI-2 from ribulose-5-phosphate (2008), BMC Microbiol., 8, 98.
[Zhu 2008] Zhu, H.; Sun, S.J.; Dang, H.Y. PCR detection of Serratia spp. using primers targeting pfs and luxS genes involved in AI-2-dependent quorum sensing (2008), Curr. Microbiol., 57, 326-330.
[Gao 2009] Gao, Y.; Song, J.; Hu, B.; Zhang, L.; Liu, Q.; Liu, F. The luxS gene is involved in AI-2 production, pathogenicity, and some phenotypes in Erwinia amylovora (2009), Curr. Microbiol., 58, 1-10.
[Han 2009] Han, X.G.; Lu, C.P. Detection of autoinducer-2 and analysis of the profile of luxS and pfs transcription in Streptococcus suis serotype 2 (2009), Curr. Microbiol., 58, 146-152.
[He 2008] He, Y.; Frye, J.G.; Strobaugh, T.P.; Chen, C.Y. Analysis of AI-2/LuxS-dependent transcription in Campylobacter jejuni strain 81-176 (2008), Foodborne Pathog. Dis., 5, 399-415.
[Gopishetty 2009] Gopishetty, B.; Zhu, J.; Rajan, R.; Sobczak, A.J.; Wnuk, S.F.; Bell, C.E.; Pei, D. Probing the catalytic mechanism of S-ribosylhomocysteinase (LuxS) with catalytic intermediates and substrate analogues (2009), J. Am. Chem. Soc., 131, 1243-1250.
[Heurlier 2009] Heurlier, K.; Vendeville, A.; Halliday, N.; Green, A.; Winzer, K.; Tang, C.M.; Hardie, K.R. Growth deficiencies of Neisseria meningitidis pfs and luxS mutants are not due to inactivation of quorum sensing (2009), J. Bacteriol., 191, 1293-1302.
[Ye 2008] Ye, J.; Ma, Y.; Liu, Q.; Zhao, D.L.; Wang, Q.Y.; Zhang, Y.X. Regulation of Vibrio alginolyticus virulence by the LuxS quorum-sensing system (2008), J. Fish Dis., 31, 161-169.
[Huang 2008] Huang, Z.; Meric, G.; Liu, Z.; Ma, R.; Tang, Z.; Lejeune, P. luxS-Based quorum-sensing signaling affects biofilm formation in Streptococcus mutans (2008), J. Mol. Microbiol. Biotechnol., 17, 12-19.
[Li 2008] Li, L.; Zhou, R.; Li, T.; Kang, M.; Wan, Y.; Xu, Z.; Chen, H. Enhanced biofilm formation and reduced virulence of Actinobacillus pleuropneumoniae luxS mutant (2008), Microb. Pathog., 45, 192-200.
[Kozlova 2008] Kozlova, E.V.; Popov, V.L.; Sha, J.; Foltz, S.M.; Erova, T.E.; Agar, S.L.; Horneman, A.J.; Chopra, A.K. Mutation in the S-ribosylhomocysteinase (luxS) gene involved in quorum sensing affects biofilm formation and virulence in a clinical isolate of Aeromonas hydrophila (2008), Microb. Pathog., 45, 343-354.
[Zhang 2008] Zhang, M.; Sun, K.; Sun, L. Regulation of autoinducer 2 production and luxS expression in a pathogenic Edwardsiella tarda strain (2008), Microbiology, 154, 2060-2069.
[Hardie 2008] Hardie, K.R.; Heurlier, K. Establishing bacterial communities by word of mouth: LuxS and autoinducer 2 in biofilm development (2008), Nat. Rev. Microbiol., 6, 635-643.
[Pecharki 2008] Pecharki, D.; Petersen, F.C.; Scheie, A.A. LuxS and expression of virulence factors in Streptococcus intermedius (2008), Oral Microbiol. Immunol., 23, 79-83.
[Wnuk 2009] Wnuk, S.F.; Robert, J.; Sobczak, A.J.; Meyers, B.P.; Malladi, V.L.; Zhu, J.; Gopishetty, B.; Pei, D. Inhibition of S-ribosylhomocysteinase (LuxS) by substrate analogues modified at the ribosyl C-3 position (2009), Bioorg. Med. Chem., 17, 6699-6706.
[Bhattacharyya 2009] Bhattacharyya, M.; Vishveshwara, S. Functional correlation of bacterial LuxS with their quaternary associations: interface analysis of the structure networks (2009), BMC Struct. Biol., 9, 8.
[Halliday 2010] Halliday, N.M.; Hardie, K.R.; Williams, P.; Winzer, K.; Barrett, D.A. Quantitative liquid chromatography-tandem mass spectrometry profiling of activated methyl cycle metabolites involved in LuxS-dependent quorum sensing in Escherichia coli (2010), Anal. Biochem., 403, 20-29.
[Li 2012] Li, H.; Zhao, H.; Zhu, L.; Hong, L.; Zhang, H.; Lin, F.; Xu, C.; Li, S.; Zhang, Z. Crystallization and preliminary X-ray analysis of S-ribosylhomocysteinase from Streptococcus mutans (2012), Acta Crystallogr. Sect. F, 68, 199-202.
[Wilson 2012] Wilson, C.M.; Aggio, R.B.; OToole, P.W.; Villas-Boas, S.; Tannock, G.W. Transcriptional and metabolomic consequences of LuxS inactivation reveal a metabolic rather than quorum-sensing role for LuxS in Lactobacillus reuteri 100-23 (2012), J. Bacteriol., 194, 1743-1746.
[Peixoto 2014] Peixoto, R.J.; Miranda, K.R.; Ferreira, E.O.; de Paula, G.R.; Rocha, E.R.; Lobo, L.A.; Domingues, R.M. Production of AI-2 is mediated by the S-ribosylhomocystein lyase gene luxS in Bacteroides fragilis and Bacteroides vulgatus (2014), J. Basic Microbiol., 54, 644-649.
[Cao 2011] Cao, M.; Feng, Y.; Wang, C.; Zheng, F.; Li, M.; Liao, H.; Mao, Y.; Pan, X.; Wang, J.; Hu, D.; Hu, F.; Tang, J. Functional definition of LuxS, an autoinducer-2 (AI-2) synthase and its role in full virulence of Streptococcus suis serotype 2 (2011), J. Microbiol., 49, 1000-1011.
[Huang 2012] Huang, W.; Gherib, R.; Gauld, J.W. An active site water broadens substrate specificity in S-ribosylhomocysteinase (LuxS): a docking, MD, and QM/MM study (2012), J. Phys. Chem. B, 116, 8916-8929.
[He 2016] He, Z.; Liang, J.; Zhou, W.; Xie, Q.; Tang, Z.; Ma, R.; Huang, Z. Effect of the quorum-sensing luxS gene on biofilm formation by Enterococcus faecalis (2016), Eur. J. Oral Sci., 124, 234-240 .
[Wang 2015] Wang, Y.; Yi, L.; Wang, S.; Fan, H.; Ding, C.; Mao, X.; Lu, C. Crystal structure and identification of two key amino acids involved in AI-2 production and biofilm formation in Streptococcus suis LuxS (2015), PLoS ONE, 10, e0138826 .
[Song 2018] Song, X.D.; Liu, C.J.; Huang, S.H.; Li, X.R.; Yang, E.; Luo, Y.Y. Cloning, expression and characterization of two S-ribosylhomocysteine lyases from Lactobacillus plantarum YM-4-3 Implication of conserved and divergent roles in quorum sensing (2018), Protein Expr. Purif., 145, 32-38 .